Increase, Cytotoxicity (club cells) leads to Increase, Necrosis (terminal bronchiolar cells)
Key event relationship 767, AOP-Wiki
Upstream event: Increase, Cytotoxicity (club cells)
Downstream event: Increase, Necrosis (terminal bronchiolar cells)

Part of:
- Cytotoxicity leading to bronchioloalveolar adenomas and carcinomas (in mouse) (AOP 109)